L-histidine degradation into L-glutamate in Chromobacterium violaceum (strain ATCC 12472 / DSM 30191 / JCM 1249 / CCUG 213 / NBRC 12614 / NCIMB 9131 / NCTC 9757 / MK)

Class: Amino-acid degradation

Sub-pathway: N-formimidoyl-L-glutamate from L-histidine
Step 1 of 3: Histidine ammonia-lyase, gene hutH (CV_0325), UniProt Q7P188, EC 4.3.1.3
  L-histidine = trans-urocanate + NH4(+) [RHEA:21232]
  Location: Cytoplasm
  Evidence for the pathway: by sequence model
Step 2 of 3: Urocanate hydratase, gene hutU (CV_0323), UniProt Q7P190, EC 4.2.1.49
  4-imidazolone-5-propanoate = trans-urocanate + H2O [RHEA:13101]
  Cofactors: NAD(+)
  Location: Cytoplasm
  Function: Catalyzes the conversion of urocanate to 4-imidazolone-5-propionate.
  Evidence for the pathway: by sequence model
Step 3 of 3: Imidazolonepropionase, gene hutI (CV_0321), UniProt Q7P192, EC 3.5.2.7
  4-imidazolone-5-propanoate + H2O = N-formimidoyl-L-glutamate [RHEA:23660]
  Cofactors: Zn(2+), Fe(3+)
  Location: Cytoplasm
  Evidence for the pathway: by sequence model

Sub-pathway: L-glutamate from N-formimidoyl-L-glutamate (hydrolase route)
Step 1 of 1: Formimidoylglutamase, gene hutG (CV_0322), UniProt P60109, EC 3.5.3.8
  N-formimidoyl-L-glutamate + H2O = formamide + L-glutamate [RHEA:22492]
  Cofactors: Mn(2+)
  Evidence for the pathway: by sequence model
